MNXR201836: reaction in the MetaNetX namespace

Reaction: PMF (MNXM01) [side 1] + Ni(2+) (MNXM731950) [side 1] = PMF (MNXM01) [side 2] + Ni(2+) (MNXM731950) [side 2]
Mass and charge balanced. Transport between compartments.
Compounds:
- PMF (MNXM01; mnx:PMF), H, charge 1, SMILES [H+]
- Ni(2+) (MNXM731950; chebi:49786), Ni, charge 2, SMILES [Ni+2]

The same reaction in each source database:
- Rhea 73039: Ni(2+)(out) + H(+)(out) = Ni(2+)(in) + H(+)(in)
